Regulog: AlsR - Listeriaceae
Species: Listeriaceae
Database: RegPrecise 3
Biological process: Allose utilization
Effector: Allose-6-phosphate
Regulator family: LacI
Regulator type: Transcription factor
Regulation mode: repressor
Genomes: Listeria monocytogenes EGD-e (6 genes); Listeria welshimeri serovar 6b str. SLCC5334 (3 genes)
Most common sites: ATGAGTAATCGTTATCTCAA, TTGAGATAACGATTACTCAT, ATGAGTAAACGTTTTTATTT, AAGGTAAAACGATTACTCAT, ATGAGTAATCGTTTTACCTT, AAATAAAAACGTTTACTCAT

Regulated gene orthologs, most conserved first:
- alsE (D-allulose-6-phosphate 3-epimerase (EC 5.1.3.-)): 2 of 2 genomes (lmo0735, lwe0704)
- alsI (D-allose-6-phosphate isomerase (EC 5.3.1.-)): 2 of 2 genomes (lmo0736, lwe0705)
- alsR (Transcriptional regulator of D-allose utilization, LacI family): 2 of 2 genomes (lmo0734, lwe0703)
- alsB (PTS system, D-allose-specific IIB component (EC 2.7.1.69) / PTS system, D-allose-specific IIC component (EC 2.7.1.69) / PTS system, D-allose-specific IIA component (EC 2.7.1.69)): 1 of 2 genomes (lmo0738)
- bglH (6-phospho-beta-glucosidase (EC 3.2.1.86)): 1 of 2 genomes (lmo0739)
